RHEA:77991: 9-hydroxy-octadecanoate + a 1,2-diacyl-sn-glycerol = 9-(acyloxy)-octadecanoate + a 1-acyl-sn-glycerol

Left side:
- 9-hydroxy-octadecanoate [9-hydroxyoctadecanoate]: CHEBI:136286; formula C18H35O3, charge -1; SMILES CCCCCCCCCC(O)CCCCCCCC(=O)[O-]
- a 1,2-diacyl-sn-glycerol [1,2-diacyl-sn-glycerol]: CHEBI:17815; formula C5H6O5R2, charge 0; SMILES [1*]C(=O)OC[C@H](CO)OC([2*])=O
Right side:
- 9-(acyloxy)-octadecanoate [9-(acyloxy)-stearate(1−)]: CHEBI:228230; formula C19H34O4R, charge -1; SMILES *C(=O)OC(CCCCCCCCC)CCCCCCCC(=O)[O-]
- a 1-acyl-sn-glycerol [1-acyl-sn-glycerol]: CHEBI:64683; formula C4H7O4R, charge 0; SMILES *C(=O)OC[C@@H](O)CO
Reaction SMILES (left to right): CCCCCCCCCC(O)CCCCCCCC(=O)[O-].[1*]C(=O)OC[C@H](CO)OC([2*])=O>>*C(=O)OC(CCCCCCCCC)CCCCCCCC(=O)[O-].*C(=O)OC[C@@H](O)CO
Status: approved, chemically balanced.
General form of 1 reaction(s):
- 9-hydroxy-octadecanoate + 1,2-di-(9Z-octadecenoyl)-sn-glycerol = 9-(9Z-octadecenoyloxy)-octadecanoate + 1-(9Z-octadecenoyl)-sn-glycerol (RHEA:77951)

Literature: PMID:35676490
